Proposed model of the roles of CDKN1A and KIF20A in cell cycle control via RB/E2F pathway
Combinatorial Measurement of CDKN1A/p21 and KIF20A Expression for Discrimination of DNA Damage-Induced Clastogenicity. Rina Sakai, et al. Int J Mol Sci. 2014 Oct;15(10):17256-17269. PMC4227160, F4

Proposed model of the roles of CDKN1A and KIF20A in cell cycle control via RB/E2F pathway. Mitogenic signals induce cell cycle progression, regulating cyclin D/cyclin-dependent kinase (CDK) 4 or 6, and cyclin E/CDK2, and resulting in retinoblastoma (RB) phosphorylation. Phosphorylated RB releases E2F transcription factor, resulting in the induction of E2F transcriptionaltarget genes including KIF20A. DNA damage induces upregulation of CDKN1A and downregulation of KIF20A via the RB/E2F pathway. Nucleic acid constituents induce downregulation of KIF20A by activation of p16 via RB/E2F; this pathway is termed cellular senescence response.

Automatic matches of the figure's words to Homo sapiens gene names (unchecked): ATR, ATM, CDKN1A, CDK4, CDK2, CDK6, CDC25C, KIF20A, CENPE
